Methoxychlor
Homo sapiens, Comparative Toxicogenomics Database, MeSH D008731

Methoxychlor results in increased expression of mRNA:
- CNST, TBX3, ZNF676 (PMID 23397585)
- CCND1, CDK2 (PMID 22552626)
- CYP11A1, HSD3B1 (PMID 12858341)
- CYP1A2, CYP2B6 (PMID 21924250)
- GREB1, PGR (PMID 35307500)
- CYP19A1 (PMID 16996190)
- CYP3A4 (PMID 15466163)
- EGR3 (PMID 15159206)
- ESR1 (PMID 11922773)
- HOXA10 (PMID 15890768)
- TFF1 (PMID 22562034)

Methoxychlor results in decreased expression of mRNA:
- CCL2, ID3, ITGB5, TGOLN2 (PMID 23397585)
- BAX, CDKN1A (PMID 24835555)
- DLX4, HSD17B1 (PMID 12858341)
- HOXA10 (PMID 16632680)
- SELENBP1 (PMID 15159206)

Methoxychlor results in increased activity of protein:
- CYP2B6, CYP3A4 (PMID 24832206)
- CYP19A1 (PMID 16996190)
- ESR1 (PMID 11485867)
- ESR2 (PMID 26139245)
- NR1I2 (PMID 15548381)
- NR1I3 (PMID 21924250)

Methoxychlor results in decreased activity of protein:
- CYP2C9, CYP2D6, CYP3A4 (PMID 18420780)
- AR (PMID 26867867)
- CYP2B6 (PMID 9241656)
- HSD11B1 (PMID 23333641)

Methoxychlor results in increased expression of protein:
- CYP2B6, CYP3A4 (PMID 15548381)
- CCND1 (PMID 24835555)
- CXCL12 (PMID 27368154)
- HOXA10 (PMID 15890768)

Methoxychlor binds to protein:
- ESR1, PGR (PMID 14579009)
- AR (PMID 15253041)
- ESR2 (PMID 12224631)

Methoxychlor results in increased phosphorylation of protein:
- CHEK2, H2AX, TP53 (PMID 32466334)
- EGFR (PMID 28426875)

Methoxychlor affects the expression of mRNA:
- CCND1, CDKN1A (PMID 22307313)
- CYP19A1 (PMID 22120136)

Methoxychlor results in decreased expression of protein:
- BAX, CDKN1A (PMID 24835555)

Methoxychlor metabolite results in decreased activity of protein:
- AR (PMID 11861975)

Methoxychlor metabolite results in increased activity of protein:
- ESR1 (PMID 12623674)

Interactions in context:
- Methoxychlor inhibits the reaction [Aldosterone results in increased expression of ALPL mRNA] (PMID 29149346)
- Dihydrotestosterone inhibits the reaction [Methoxychlor results in increased activity of AR protein] (PMID 15064155)
- Methoxychlor affects the reaction [CGA protein results in increased expression of AR mRNA] (PMID 27391359)
- Methoxychlor analog binds to and results in decreased activity of AR protein (PMID 10999957)
- Methoxychlor binds to and results in decreased activity of AR protein (PMID 15483189, 16111029)
- Methoxychlor inhibits the reaction [[6-fluorotestosterone co-treated with Norgestrel] binds to and results in increased activity of AR protein] (PMID 33049310)
- Methoxychlor inhibits the reaction [Dihydrotestosterone binds to and results in increased activity of AR protein] (PMID 15483189)
- Methoxychlor inhibits the reaction [Metribolone binds to and results in increased activity of AR protein] (PMID 15589981)
- Methoxychlor inhibits the reaction [Metribolone results in increased activity of AR protein] (PMID 18324785)
- Methoxychlor inhibits the reaction [Stanozolol binds to and results in increased activity of AR protein] (PMID 28009930, 29162470)
- Methoxychlor inhibits the reaction [Stanozolol results in increased activity of AR protein] (PMID 28377212)
- Methoxychlor metabolite binds to and results in decreased activity of AR protein (PMID 11861976)
- Methoxychlor metabolite inhibits the reaction [Dihydrotestosterone binds to and results in increased activity of AR protein] (PMID 11861976)
- Methoxychlor metabolite inhibits the reaction [Metribolone binds to and results in increased activity of AR protein] (PMID 15589981)
- Methoxychlor metabolite inhibits the reaction [Stanozolol binds to and results in increased activity of AR protein] (PMID 28009930)
- Fulvestrant inhibits the reaction [Methoxychlor results in decreased expression of BAX mRNA] (PMID 24835555)
- Fulvestrant inhibits the reaction [Methoxychlor results in increased expression of CCND1 mRNA] (PMID 24835555)
- [Methoxychlor co-treated with Resveratrol] results in decreased expression of CCND1 mRNA (PMID 22552626)
- [Methoxychlor co-treated with Resveratrol] results in decreased expression of CDK2 mRNA (PMID 22552626)
- Fulvestrant inhibits the reaction [Methoxychlor results in decreased expression of CDKN1A mRNA] (PMID 24835555)
- Methoxychlor affects the reaction [CYP19A1 protein results in increased metabolism of Androstenedione] (PMID 22120136)
- CYP1A1 protein results in decreased methylation of Methoxychlor (PMID 12433799)
- CYP1A2 protein results in decreased methylation of Methoxychlor (PMID 12167570, 12433799, 9733665)
- CYP1A2 protein results in increased hydroxylation of Methoxychlor (PMID 9047321)
- CYP2A6 protein results in decreased methylation of Methoxychlor (PMID 12167570, 12433799, 9733665)
- CYP2B6 protein results in decreased methylation of Methoxychlor (PMID 12167570, 12433799, 9733665)
- CYP2B6 protein results in increased hydroxylation of Methoxychlor (PMID 10101147, 7895613, 9047321)
- CYP2B6 protein results in increased metabolism of Methoxychlor (PMID 12464242)
- [Endosulfan co-treated with Methoxychlor] results in decreased activity of CYP2B6 protein (PMID 24832206)
- Methoxychlor inhibits the reaction [Androstenols inhibits the reaction [NR1I3 protein results in increased expression of CYP2B6 mRNA]] (PMID 10037683)
- Methoxychlor inhibits the reaction [CYP2B6 protein results in decreased ethylation of 7-ethoxy-4-trifluoromethylcoumarin] (PMID 9241656)
- Methoxychlor inhibits the reaction [CYP2B6 protein results in increased chemical synthesis of 7-hydroxy-4-trifluoromethylcoumarin] (PMID 9241656)
- CYP2C18 protein results in decreased methylation of Methoxychlor (PMID 9733665)
- [CYP2C19 protein co-treated with CYP2C9 protein] results in decreased methylation of Methoxychlor (PMID 15486075)
- CYP2C19 protein results in decreased methylation of Methoxychlor (PMID 12167570, 12433799, 14985143)
- CYP2C19 protein results in increased hydroxylation of Methoxychlor (PMID 9714305)
- CYP2C8 protein results in decreased methylation of Methoxychlor (PMID 12167570, 12433799)
- CYP2C9 protein results in decreased methylation of Methoxychlor (PMID 12167570, 9733665)
- CYP2D6 protein results in decreased methylation of Methoxychlor (PMID 12167570, 12433799)
- [Endosulfan co-treated with Methoxychlor] results in increased activity of CYP3A4 protein (PMID 24832206)
- Endosulfan promotes the reaction [Methoxychlor results in increased expression of CYP3A4 mRNA] (PMID 24832206)
- Methoxychlor promotes the reaction [Endosulfan results in increased expression of CYP3A4 mRNA] (PMID 24832206)
- 2-(2-amino-3-methoxyphenyl)-4H-1-benzopyran-4-one inhibits the reaction [[Methoxychlor affects the activity of ESR1 protein] promotes the reaction [LIF protein results in increased activity of STAT3 protein]] (PMID 14975756)
- ESR1 affects the susceptibility to Methoxychlor (PMID 22307313)
- [Methoxychlor affects the activity of ESR1 protein] promotes the reaction [LIF protein results in increased activity of STAT3 protein] (PMID 14975756)
- Methoxychlor analog binds to and results in increased activity of ESR1 protein (PMID 10999957)
- Methoxychlor binds to and results in decreased activity of ESR1 protein (PMID 25012808)
- Methoxychlor binds to and results in increased activity of ESR1 protein (PMID 10774817, 16626760, 25012808)
- Methoxychlor inhibits the reaction [Estradiol binds to ESR1 protein] (PMID 14579009, 9751507)
- Methoxychlor inhibits the reaction [Estradiol promotes the reaction [ESR1 protein binds to HOXA10 gene]] (PMID 15890768)
- Methoxychlor metabolite binds to and results in increased activity of ESR1 protein (PMID 10579340, 28009930)
- Methoxychlor metabolite inhibits the reaction [Genistein binds to and results in increased activity of ESR1 protein] (PMID 11861976)
- Methoxychlor metabolite promotes the reaction [Genistein binds to and results in increased activity of ESR1 protein] (PMID 11861976)
- Methoxychlor promotes the reaction [ESR1 protein binds to HOXA10 gene] (PMID 15890768)
- [o,p'-DDT co-treated with Methoxychlor co-treated with Dieldrin] results in increased expression of ESR1 mRNA (PMID 11922773)
- Tamoxifen inhibits the reaction [[Methoxychlor affects the activity of ESR1 protein] promotes the reaction [LIF protein results in increased activity of STAT3 protein]] (PMID 14975756)
- [Methoxychlor affects the activity of ESR2 protein] promotes the reaction [LIF protein results in increased activity of STAT3 protein] (PMID 14975756)
- Methoxychlor analog binds to and results in decreased activity of ESR2 protein (PMID 10999957)
- Methoxychlor binds to and results in decreased activity of ESR2 protein (PMID 16626760)
- Methoxychlor inhibits the reaction [Estradiol binds to ESR2 protein] (PMID 9751507)
- Methoxychlor metabolite binds to and results in decreased activity of ESR2 protein (PMID 10579340, 11861976)
- Methoxychlor metabolite inhibits the reaction [Genistein binds to and results in increased activity of ESR2 protein] (PMID 11861976)
- MT2A protein inhibits the reaction [Methoxychlor results in decreased expression of HSD17B1 mRNA] (PMID 12858341)
- [Methoxychlor co-treated with LIF protein] results in increased phosphorylation of MAPK1 protein (PMID 14975756)
- [Methoxychlor co-treated with LIF protein] results in increased phosphorylation of MAPK3 protein (PMID 14975756)
- Methoxychlor promotes the reaction [LIF protein results in increased activity of STAT3 protein] (PMID 14975756)
- Methoxychlor promotes the reaction [NR1I3 protein modified form binds to NCOA1 protein] (PMID 21924250)
- Methoxychlor binds to and results in increased activity of NR1I2 protein (PMID 16054614, 21115097, 33049310)
- Methoxychlor binds to and results in increased activity of NR1I3 protein (PMID 16054614)
- Methoxychlor metabolite binds to and results in increased activity of NR1I3 protein (PMID 16054614)
- Methoxychlor inhibits the reaction [Hydrocortisone results in increased activity of NR3C1 protein] (PMID 26647222)
- Methoxychlor inhibits the reaction [Aldosterone affects the localization of NR3C2 protein] (PMID 29149346)
- Methoxychlor inhibits the reaction [Aldosterone results in increased activity of NR3C2 protein] (PMID 29149346)
- Methoxychlor inhibits the reaction [Progesterone binds to PGR protein] (PMID 14579009)
- Fulvestrant inhibits the reaction [Methoxychlor results in increased expression of TFF1 mRNA] (PMID 22562034)
- UGT1A1 protein results in increased glucuronidation of Methoxychlor metabolite (PMID 15205390)
- UGT1A3 protein results in increased glucuronidation of Methoxychlor metabolite (PMID 15205390)
- UGT1A9 protein results in increased glucuronidation of Methoxychlor metabolite (PMID 15205390)
- UGT2B15 protein results in increased glucuronidation of Methoxychlor metabolite (PMID 15205390)

Effects on cell and tissue processes:
- Methoxychlor results in increased cell chemotaxis, in Breast, Epithelial Cells, Cell Line, Transformed (PMID 32466334)
- Endosulfan promotes the reaction [Methoxychlor results in decreased cell population proliferation], in Liver, Stem Cells, Cell Line (PMID 24832206)
- [Methoxychlor co-treated with Endosulfan] results in decreased cell population proliferation, in Hep G2 Cells (PMID 24832206)
- Methoxychlor promotes the reaction [Endosulfan results in decreased cell population proliferation], in Liver, Stem Cells, Cell Line (PMID 24832206)
- Methoxychlor results in decreased cell population proliferation, in Liver, Stem Cells, Cell Line (PMID 24832206)
- Methoxychlor results in decreased cell population proliferation, in Breast, Cell Line, Tumor (PMID 28855101)
- Methoxychlor results in increased cell population proliferation, in Ovary, Cell Line, Tumor (PMID 24835555)
- Methoxychlor results in decreased cell-substrate adhesion, in MCF-7 Cells (PMID 32466334)
- Methoxychlor results in increased estradiol secretion, in MCF-7 Cells (PMID 30817981)
- Methoxychlor results in increased estradiol secretion, in Mammary Glands, Human, Cell Line, Tumor (PMID 30817981)
- Methoxychlor results in increased estradiol secretion, in Mammary Glands, Human, Fibroblasts, Cell Line (PMID 30817981)
- Methoxychlor inhibits the reaction [Aldosterone results in increased mineralocorticoid receptor signaling pathway], in Muscle, Smooth, Vascular, Cells, Cultured (PMID 29149346)
- [Doxorubicin co-treated with Methoxychlor] affects mitotic cell cycle process, in Breast, Epithelial Cells, Cell Line, Transformed (PMID 32466334)
- [Doxorubicin co-treated with Methoxychlor] affects mitotic cell cycle process, in MCF-7 Cells (PMID 32466334)
- Methoxychlor affects mitotic cell cycle process, in Breast, Epithelial Cells, Cell Line, Transformed (PMID 32466334)
- Methoxychlor affects mitotic cell cycle process, in MCF-7 Cells (PMID 32466334)
- Methoxychlor inhibits the reaction [Aldosterone results in increased negative regulation of cell population proliferation], in Liver, Cell Line, Tumor (PMID 29149346)
- Methoxychlor results in increased negative regulation of cell population proliferation, in Hep G2 Cells (PMID 31549662)
- Methoxychlor results in increased negative regulation of cell population proliferation, in MCF-7 Cells (PMID 31549662)
- Methoxychlor results in increased positive regulation of cell population proliferation, in Mammary Glands, Human, Cell Line, Tumor (PMID 28426875)
- Methoxychlor results in increased positive regulation of cell population proliferation, in MCF-7 Cells (PMID 35307500)
- [bisphenol AF co-treated with Dichloroethylenes analog co-treated with bisphenol S co-treated with Methoxychlor] results in increased positive regulation of intracellular estrogen receptor signaling pathway, in Mammary Glands, Human, Cell Line, Tumor (PMID 27473340)
- [bisphenol AF co-treated with Methoxychlor] results in increased positive regulation of intracellular estrogen receptor signaling pathway, in Mammary Glands, Human, Cell Line, Tumor (PMID 27473340)
- [bisphenol S co-treated with Methoxychlor] results in increased positive regulation of intracellular estrogen receptor signaling pathway, in Mammary Glands, Human, Cell Line, Tumor (PMID 27473340)
- Methoxychlor results in increased positive regulation of intracellular estrogen receptor signaling pathway, in Ovary, Cell Line, Tumor (PMID 26139245)
- Methoxychlor results in increased positive regulation of intracellular estrogen receptor signaling pathway, in Mammary Glands, Human, Cell Line, Tumor (PMID 27473340)
- Methoxychlor results in increased positive regulation of mitotic cell cycle, in MCF-7 Cells (PMID 35307500)
- [[Aroclors co-treated with Glutathione co-treated with Uridine Diphosphate Glucuronic Acid co-treated with Phosphoadenosine Phosphosulfate] results in increased xenobiotic metabolic process] inhibits the reaction [Aroclors promotes the reaction [Methoxychlor binds to and results in increased activity of ESR1 protein]], in Bone and Bones, Cell Line, Tumor (PMID 29162470)
- [[Aroclors co-treated with Glutathione co-treated with Uridine Diphosphate Glucuronic Acid co-treated with Phosphoadenosine Phosphosulfate] results in increased xenobiotic metabolic process] inhibits the reaction [Aroclors promotes the reaction [Methoxychlor inhibits the reaction [Stanozolol binds to and results in increased activity of AR protein]]], in Bone and Bones, Cell Line, Tumor (PMID 29162470)
- [Aroclors results in increased xenobiotic metabolic process] promotes the reaction [Methoxychlor binds to and results in increased activity of ESR1 protein], in Bone and Bones, Cell Line, Tumor (PMID 29162470)
